iECW_1372: Arginine and Proline Metabolism
Organism: Escherichia coli W
41 reactions and 41 genes.

- N2-Acetyl-L-ornithine + H2O => Acetate + Ornithine in the cytosol. Acetylornithine deacetylase (EC 3.5.1.16, 3.5.1.14), encoded by argE. Rhea 15941, 15942; KEGG R00669; MetaNetX MNXR95377.
- Carbamoyl phosphate + Ornithine <=> L-Citrulline + H+ + Phosphate in the cytosol. Ornithine carbamoyltransferase (EC 2.1.3.3), encoded by argI. Rhea 19514, 19516; KEGG R01398; MetaNetX MNXR102137.
- L-Aspartate + ATP + L-Citrulline => AMP + N(omega)-(L-Arginino)succinate + H+ + Diphosphate in the cytosol. Argininosuccinate synthase (EC 6.3.4.5), encoded by argG. Rhea 10933, 10935; KEGG R01954; MetaNetX MNXR138060.
- N(omega)-(L-Arginino)succinate <=> L-Arginine + Fumarate in the cytosol. Argininosuccinate lyase (EC 4.3.2.1), encoded by argH. Rhea 24021, 24020; KEGG R01086; MetaNetX MNXR138059.
- L-Arginine + Succinyl-CoA => CoA + H+ + N2-Succinyl-L-arginine in the cytosol. Arginine succinyltransferase (EC 2.3.1.109), encoded by astA. Rhea 15185, 15187; KEGG R00832; MetaNetX MNXR96115.
- 2 H2O + 2 H+ + N2-Succinyl-L-arginine => CO2 + 2 Ammonium + N2-Succinyl-L-ornithine in the cytosol. Succinylarginine dihydrolase (EC 3.5.3.23), encoded by astB. Rhea 19534, 19535; KEGG R04189; MetaNetX MNXR104239.
- 2-Oxoglutarate + N2-Succinyl-L-ornithine => L-Glutamate + N2-Succinyl-L-glutamate 5-semialdehyde in the cytosol. Succinylornithine transaminase (EC 2.6.1.81), encoded by astC. Rhea 16954, 16953; KEGG R04217; MetaNetX MNXR104477.
- Acetyl-CoA + L-Glutamate => N-Acetyl-L-glutamate + CoA + H+ in the cytosol. N-acetylglutamate synthase (EC 2.3.1.1), encoded by argA. Rhea 24295, 24292; KEGG R00259; MetaNetX MNXR95259.
- N-Acetyl-L-glutamate + ATP => N-Acetyl-L-glutamyl 5-phosphate + ADP in the cytosol. Acetylglutamate kinase (EC 2.7.2.8), encoded by argB. Rhea 14632, 14631; KEGG R02649; MetaNetX MNXR95256.
- N-Acetyl-L-glutamate 5-semialdehyde + NADP+ + Phosphate <=> N-Acetyl-L-glutamyl 5-phosphate + H+ + NADPH in the cytosol. N-acetyl-g-glutamyl-phosphate reductase (EC 1.2.1.38), encoded by argC. Rhea 21590, 21591; KEGG R03443; MetaNetX MNXR95530.
- N2-Acetyl-L-ornithine + 2-Oxoglutarate <=> N-Acetyl-L-glutamate 5-semialdehyde + L-Glutamate in the cytosol. Acetylornithine transaminase (EC 2.6.1.11), encoded by astC or argD. Rhea 18051, 18050; KEGG R02283; MetaNetX MNXR95388.
- N-Acetyl-L-glutamate 5-semialdehyde + H2O => Acetate + L-Glutamate 5-semialdehyde in the cytosol. N-acetylornithine deacetylase, encoded by argE. Rhea 30505, 30503; MetaNetX MNXR101860.
- L-Glutamate 5-semialdehyde => 1-Pyrroline-5-carboxylate + H2O + H+ in the cytosol. L-glutamate 5-semialdehyde dehydratase (spontaneous), spontaneous (no gene). Rhea 28237, 28234; KEGG R03314; MetaNetX MNXR99897.
- 1-Pyrroline-5-carboxylate + 2 H2O + NAD+ => L-Glutamate + H+ + NADH in the cytosol. 1-pyrroline-5-carboxylate dehydrogenase (EC 1.5.1.12, 1.2.1.88), encoded by putA. Rhea 16417, 16418; KEGG R00707; MetaNetX MNXR102301.
- ATP + L-Glutamate => ADP + L-Glutamate 5-phosphate in the cytosol. Glutamate 5-kinase (EC 2.7.2.11), encoded by proB. Rhea 14878, 14880; KEGG R00239; MetaNetX MNXR100277.
- L-Glutamate 5-phosphate + H+ + NADPH => L-Glutamate 5-semialdehyde + NADP+ + Phosphate in the cytosol. Glutamate-5-semialdehyde dehydrogenase (EC 1.2.1.41), encoded by proA. Rhea 19541, 19543; KEGG R03313; MetaNetX MNXR99896.
- 2-keto-4-methylthiobutyrate + L-Glutamate => 2-Oxoglutarate + L-Methionine in the cytosol. 2-keto-4-methylthiobutyrate transamination (EC 2.6.1.57, 2.6.1.5), encoded by gsiC. Rhea 25799, 25797; KEGG R07396; MetaNetX MNXR95923.
- 4-Aminobutanoate + 2-Oxoglutarate => L-Glutamate + Succinic semialdehyde in the cytosol. 4-aminobutyrate transaminase (EC 2.6.1.19), encoded by gabT or puuE. Rhea 23353, 23352; KEGG R01648; MetaNetX MNXR95186.
- H+ + NADH + Succinic semialdehyde <=> Gamma-hydroxybutyrate + NAD+ in the cytosol. Gamma-hydroxybutyrate dehydrogenase (NADH) (EC 1.1.1.61), encoded by yihU. Rhea 23948, 23950; KEGG R01644; MetaNetX MNXR100140.
- H2O + NAD+ + Succinic semialdehyde => 2 H+ + NADH + Succinate in the cytosol. Succinate-semialdehyde dehydrogenase (NAD) (EC 1.2.1.16, 1.2.1.24), encoded by sad. Rhea 13218, 13219; KEGG R00713; MetaNetX MNXR104540.
- H2O + NADP+ + Succinic semialdehyde => 2 H+ + NADPH + Succinate in the cytosol. Succinate-semialdehyde dehydrogenase (NADP) (EC 1.2.1.79, 1.2.1.16), encoded by gabD or sad. Rhea 13216, 13215; KEGG R00714; MetaNetX MNXR104541.
- 2-Oxoglutarate + Putrescine => 4-Aminobutanal + L-Glutamate in the cytosol. Putrescine Transaminase (EC 2.6.1.29, 2.6.1.82), encoded by ygjG. Rhea 23817, 23819; KEGG R01155; MetaNetX MNXR103337.
- 4-Aminobutanal + H2O + NAD+ => 4-Aminobutanoate + 2 H+ + NADH in the cytosol. Aminobutyraldehyde dehydrogenase (EC 1.2.1.19, 1.2.1.3, 1.2.1.-), encoded by ydcW. Rhea 19108, 19105; KEGG R02549; MetaNetX MNXR95191.
- 1-Pyrroline-5-carboxylate + 2 H+ + NADPH => NADP+ + L-Proline in the cytosol. Pyrroline-5-carboxylate reductase (EC 1.5.1.2), encoded by proC. Rhea 14111, 14112; KEGG R01251; MetaNetX MNXR102302.
- FAD + L-Proline => 1-Pyrroline-5-carboxylate + FADH2 + H+ in the cytosol. Proline dehydrogenase (EC 1.5.-.-, 1.5.99.8), encoded by putA. Rhea 26124, 26127; KEGG R10507; MetaNetX MNXR103187.
- H2O + NAD+ + N2-Succinyl-L-glutamate 5-semialdehyde => 2 H+ + NADH + N2-Succinyl-L-glutamate in the cytosol. Succinylglutamic semialdehyde dehydrogenase (EC 1.2.1.71), encoded by astD. Rhea 10813, 10812; KEGG R05049; MetaNetX MNXR104368.
- H2O + N2-Succinyl-L-glutamate => L-Glutamate + Succinate in the cytosol. Succinylglutamate desuccinylase (EC 3.5.1.96), encoded by astE. Rhea 15170, 15172; KEGG R00411; MetaNetX MNXR104362.
- L-Arginine + H+ => Agmatine + CO2 in the cytosol. Arginine decarboxylase (EC 4.1.1.19), encoded by adiA. Rhea 17641, 17642; KEGG R00566; MetaNetX MNXR95940.
- Agmatine + H2O => Putrescine + Urea in the cytosol. Agmatinase (EC 3.5.3.11), encoded by speB. Rhea 13929, 13931; KEGG R01157; MetaNetX MNXR95554.
- S-Adenosylmethioninamine + Putrescine => 5-Methylthioadenosine + H+ + Spermidine in the cytosol. Spermidine synthase (EC 2.5.1.16), encoded by speE. Rhea 12724, 12721; KEGG R01920; MetaNetX MNXR95860.
- 5-Methylthioadenosine + H2O => 5-Methylthio-D-ribose + Adenine in the cytosol. Methylthioadenosine nucleosidase (EC 3.2.2.9, 3.2.2.16), encoded by mtn. Rhea 13620, 13619; KEGG R01401; MetaNetX MNXR101744.
- ATP + Reduced glutathione + Spermidine => ADP + Glutathionylspermidine + H+ + Phosphate in the cytosol. Glutathionylspermidine synthetase (EC 6.3.1.8, 6.3.1.9), encoded by gsp. Rhea 21272, 21273; KEGG R01917; MetaNetX MNXR100438.
- Glutathionylspermidine + H2O => Reduced glutathione + Spermidine in the cytosol. Glutathionylspermidine amidase (EC 3.5.1.-, 3.5.1.78), encoded by gsp. Rhea 17175, 17173; KEGG R01918; MetaNetX MNXR100437.
- Acetyl-CoA + Spermidine => N1-Acetylspermidine + CoA + H+ in the cytosol. Spermidine acetyltransferase (EC 2.3.1.57), encoded by speG. Rhea 28153, 28151; MetaNetX MNXR104491.
- Acetyl-CoA + Spermidine => CoA + H+ + N8-Acetylspermidine in the cytosol. Spermidine acetyltransferase (N8) (EC 2.6.1.29, 2.3.1.57), encoded by speG. Rhea 28272, 28273; MetaNetX MNXR104492.
- H+ + Ornithine => CO2 + Putrescine in the cytosol. Ornithine Decarboxylase (EC 4.1.1.17), encoded by speC or speF. Rhea 22964, 22967; KEGG R00670; MetaNetX MNXR102209.
- S-Adenosyl-L-methionine + H+ => S-Adenosylmethioninamine + CO2 in the cytosol. Adenosylmethionine decarboxylase (EC 4.1.1.50), encoded by speD. Rhea 15982, 15983; KEGG R00178; MetaNetX MNXR95455.
- 1,5-Diaminopentane + S-Adenosylmethioninamine => 5-Methylthioadenosine + H+ + N-3-aminopropyl-1,5-diaminopentane in the cytosol. Aminopropylcadaverine synthase (EC 2.5.1.16), encoded by speE. Rhea 33387, 33389; KEGG R08359; MetaNetX MNXR95867.
- H2O + L-Prolinylglycine => Glycine + L-Proline in the cytosol. Aminopeptidase (pro-gly), encoded by pepA or pepD or pepB or pepN. Rhea 28802, 28799; MetaNetX MNXR95829.
- 2 ATP + L-Glutamine + H2O + Bicarbonate => 2 ADP + Carbamoyl phosphate + L-Glutamate + 2 H+ + Phosphate in the cytosol. Carbamoyl-phosphate synthase (glutamine-hydrolysing) (EC 6.3.5.5), encoded by carA and carB. Rhea 18635, 18633; KEGG R00575; MetaNetX MNXR96485.
- L-Arginine + H+ => Agmatine + CO2 in the periplasm. Arginine decarboxylase (EC 4.1.1.19), encoded by speA. Rhea 17641, 17642; KEGG R00566; MetaNetX MNXR95940.